Olfr878 (MGI:MGI:3030712)
Organism: Mus musculus
Type: Gene Ontology causal activity model

Annotated activities:
- Or8b4 acts causally upstream of or within G protein-coupled receptor signaling pathway [sequence alignment: PMID 14611657]
- Or8b4 acts causally upstream of or within sensory perception of smell [sequence alignment: PMID 14611657]
- Or8b4 has olfactory receptor activity [sequence alignment: PMID 14611657]
Other statements:
- Or8b4 (located in membrane) [sequence alignment: PMID 14611657]